CellML model, repository ModelEngineering/ExplorerSB: A model of HIV-1 pathogenesis that includes an intracellular delay

Publication: PMID 10701304

This CellML model represents the general model from the paper, based on equation 1. The CellML model runs in both COR and OpenCell and the units are consistent. The model simulation output looks reasonable but we are unsure as to whether or not it recreates the results of the published model as there are no obvious figures for simple comparison.
ABSTRACT: Mathematical modeling combined with experimental measurements have yielded important insights into HIV-1 pathogenesis. For example, data from experiments in which HIV-infected patients are given potent antiretroviral drugs that perturb the infection process have been used to estimate kinetic parameters underlying HIV infection. Many of the models used to analyze data have assumed drug treatments to be completely efficacious and that upon infection a cell instantly begins producing virus. We consider a model that allows for less then perfect drug effects and which includes a delay in the initiation of virus production. We present detailed analysis of this delay differential equation model and compare the results to a model without delay. Our analysis shows that when drug efficacy is less than 100%, as may be the case in vivo, the predicted rate of decline in plasma virus concentration depends on three factors: the death rate of virus producing cells, the efficacy of therapy, and the length of the delay. Thus, previous estimates of infected cell loss rates can be improved upon by considering more realistic models of viral infection..
The original paper reference is cited below:
A model of HIV-1 pathogenesis that includes an intracellular delay, Patrick W. Nelson, James D. Murray, and Alan S. Perelson, 2000, Mathematical Biosciences, 163, 201-215. PubMed ID: 10701304

Component model_parameters
  values: lambda = 5 cells per ml, delta_1 = 0.03 cells per day, delta = 0.5 cells per day, np = 1, c = 3 virons per day, k = 3.43e-05 ml per virons per day, N = 480 virons per cell
Component uninfected_T_cells
  values: T = 180 cells per ml
  d(T)/dtime = lambda * 1 - delta_1 * T / 1 - k * VI * T
Component infected_T_cells
  values: T_star = 3.6 cells per ml
  d(T_star)/dtime = k * VI * T - delta / 1 * T_star
Component infectious_virus
  values: VI = 134000 virons per ml
  d(VI)/dtime = (1 - np) * N * delta * T_star / 1 - c * VI / 1
  log_VI = log10(VI / 1)
Component non_infectious_virus
  values: VNI = 0 virons per ml
  d(VNI)/dtime = np * N * delta * T_star / 1 - c * VNI / 1
Component total_virus
  virus_total = VI + VNI
  log_virus_total = log10(virus_total / 1)